Organism: Bos taurus
Type: enzyme
General function: Involved in heme binding
Specific function: Involved in oxygen transport from the lung to the various peripheral tissues.; FUNCTION: Spinorphin: functions as an endogenous inhibitor of enkephalin-degrading enzymes such as DPP3, and may thereby play a role as a regulator of pain and inflammation.

## Associated metabolites
Iron; Oxygen; Heme

Protein: Hemoglobin subunit beta (gene HBB, UniProt P02070, BMDBP01492, locus 15q22-q27)